12-methyl-3-hydroxy-tridecanoyl-ACP (cpd11563) in ModelSEED biochemistry

formula C25H47N2O9PRS, charge -1, mass 583.0

Formed in:
- NADPH + H+ + 12-methyl-3-oxo-tridecanoyl-ACP <=> NADP + 12-methyl-3-hydroxy-tridecanoyl-ACP (rxn05426, EC 1.1.1.0)
Consumed in:
- 12-methyl-3-hydroxy-tridecanoyl-ACP <=> H2O + 12-methyl-trans-tridec-2-enoyl-ACP (rxn05427, EC 4.2.1.0)